PP-Dol(-a1)GlcNAc(4-b1)GlcNAc(4-b1)Man (cpd30290) in ModelSEED biochemistry

Formed in:
- GDP-mannose + PP-Dol(-a1)GlcNAc(4-b1)GlcNAc <=> GDP + H+ + PP-Dol(-a1)GlcNAc(4-b1)GlcNAc(4-b1)Man (rxn35285)
Consumed in:
- GDP-mannose + PP-Dol(-a1)GlcNAc(4-b1)GlcNAc(4-b1)Man <=> GDP + H+ + PP-Dol(-a1)GlcNAc(4-b1)GlcNAc(4-b1)Man(3-a1)Man (rxn35297)